Model of the C
Transcription Profiling of Cyclic AMP Signaling in Candida albicans. Doreen Harcus, et al. Mol Biol Cell. 2004 Oct;15(10):4490-4499. PMC519143, F4

Model of the C. albicans cAMP signaling pathway. The schematic representation shows the role of three components of the cAMP pathway: Ras1p, Cdc35p, and Efg1p. The model proposes that Ras1p is a primary regulator of adenylyl cyclase but that there are other regulators of this pathway because the loss of Ras1p modulates only a subset of genes affected by the loss of Cdc35p, and Ras1p defective strains can still produce pseudohyphae. It appears that all three components are involved in the morphogenetic switch, but the cAMP pathway mediates regulation of other cellular processes independent of Efg1p, and these other targets of the cAMP pathway may or may not be regulated through PKA. In addition, we suggest that Efg1p also exerts effects on the transcription of genes outside the cAMP regulatory circuit. The asterisk (*) shows that the cell wall processes affected by cAMP and Efg1 are different.

Text mining of the figure suggests these Homo sapiens genes: PRKACA, PRKAR1B, PRKAR2A, PRKACG, PRKAR2B, PRKACB, PRKAR1A
